EC 1.5.5.3: hydroxyproline dehydrogenase

Reaction catalysed:
- trans-4-hydroxy-L-proline + a quinone = (3R,5S)-1-pyrroline-3-hydroxy-5-carboxylate + a quinol + H(+)
Other names: hydroxyproline oxidase; HYPDH
Comments:
- The enzyme from human also has low activity with L-proline (Cf. EC 1.5.5.2).
Class: Oxidoreductases (EC 1.-.-.-) > Acting on the CH-NH group of donors (EC 1.5.-.-) > With a quinone or similar compound as acceptor (EC 1.5.5.-)
Rhea reactions: trans-4-hydroxy-L-proline + a quinone = (3R,5S)-1-pyrroline-3-hydroxy-5-carboxylate + a quinol + H(+) (RHEA:52512)
Cofactors recorded on its proteins: FAD (5)
Pathways recorded on its proteins:
- Amino-acid degradation; L-proline degradation into L-glutamate; L-glutamate from L-proline (2)

Swiss-Prot proteins (5 in 5 organisms):
- Bos taurus (Bovine): PRODH2 (A6QQ74)
- Homo sapiens (Human): PRODH2 (Q9UF12)
- Mus musculus (Mouse): Prodh2 (Q8VCZ9)
- Rattus norvegicus (Rat): Prodh2 (Q2V057)
- Xenopus laevis (African clawed frog): prodh2 (Q6PAY6)
